3'-iodothyronamine (cpd23699) in ModelSEED biochemistry

formula C14H15INO2, charge 1, mass 355.0; SMILES [NH3+]CCc1ccc(Oc2ccc(O)c(I)c2)cc1; InChIKey HCYGDNGLWSZCCA-UHFFFAOYSA-O

Synonyms: 3'T1AM; 4-[4-(2-aminoethyl)phenoxy]-2-iodo-phenol

MetaCyc CPD-13016

Formed in:
- 3,3'-T2AM + Donor-H2 <=> H+ + I- + Acceptor + 3'-iodothyronamine (rxn22352)
- 3',5'-T2AM + Donor-H2 <=> H+ + I- + Acceptor + 3'-iodothyronamine (rxn22362)
Consumed in:
- 3'-iodothyronamine + Donor-H2 <=> H+ + I- + Acceptor + T0AM (rxn22356)